Regulon: PyrR regulon
Organism: Staphylococcus epidermidis ATCC 12228
Source: RegPrecise 3
Regulator type: RNA regulatory element
Size: 9 genes in 2 operons
Method: comparative genomics reconstruction; positions are relative to the first gene's start codon
Biological process: Pyrimidine metabolism
Effector: PyrR
Regulator family: RF00515
Regulog: PyrR - Staphylococcaceae

Regulated operons:
- pyrP-pyrB-pyrC-carA-carB-pyrF-pyrE-SE0882. Element: TATCCTTTTAAAACA... at -231 (score 19). Genes: pyrP (SE0875): Uracil permease; pyrB (SE0876): Aspartate carbamoyltransferase (EC 2.1.3.2); pyrC (SE0877): Dihydroorotase (EC 3.5.2.3); carA (SE0878): Carbamoyl-phosphate synthase small chain (EC 6.3.5.5); carB (SE0879): Carbamoyl-phosphate synthase large chain (EC 6.3.5.5); pyrF (SE0880): Orotidine 5'-phosphate decarboxylase (EC 4.1.1.23); pyrE (SE0881): Orotate phosphoribosyltransferase (EC 2.4.2.10); SE0882: Conserved hypothetical protein.
- pyrR. Element: TCATCTTTAATTGAG... at -205 (score 23.6). Genes: pyrR (SE0873): Uracil phosphoribosyltransferase (EC 2.4.2.9) / Pyrimidine operon regulatory protein PyrR.
